1-deoxy-D-xylulose 5-phosphate biosynthesis in Brucella abortus (strain 2308)

Class: Metabolic intermediate biosynthesis

Sub-pathway: 1-deoxy-D-xylulose 5-phosphate from D-glyceraldehyde 3-phosphate and pyruvate
Step 1 of 1: 1-deoxy-D-xylulose-5-phosphate synthase, gene dxs (BAB1_0462), UniProt Q2YMF0, EC 2.2.1.7
  D-glyceraldehyde 3-phosphate + pyruvate + H(+) = 1-deoxy-D-xylulose 5-phosphate + CO2 [RHEA:12605]
  Cofactors: Mg(2+), thiamine diphosphate
  Function: Catalyzes the acyloin condensation reaction between C atoms 2 and 3 of pyruvate and glyceraldehyde 3-phosphate to yield 1-deoxy-D-xylulose-5-phosphate (DXP).
  Evidence for the pathway: by sequence model
